Reaction: a [protein]-Npi-phospho-L-histidine (MNXM31974) + H2O (WATER) = Protein histidine (MNXM3704) + phosphate (MNXM9)
Not balanced or not checked.
Compounds:
- a [protein]-Npi-phospho-L-histidine (MNXM31974; metacycM:Protein-pi-phospho-L-histidines), C6H6N3O4P*2, charge -2, SMILES [*]N[C@@H](CC1=CN=CN1P(=O)([O-])[O-])C([*])=O
- H2O (WATER; mnx:WATER), H2O, charge 0, SMILES [H]O[H]
- Protein histidine (MNXM3704; keggC:C00615), C7H8N4O2*2, charge 0, SMILES [*]NC(=O)[C@H](CC1=CNC=N1)NC([*])=O
- phosphate (MNXM9; chebi:43474), HO4P, charge -2, SMILES [H]OP(=O)([O-])[O-]

The same reaction in each source database:
- MetaCyc: a [protein]-Npi-phospho-L-histidine + H2O => a [protein]-L-histidine + phosphate

Names: phosphohistidine phosphatase
EC numbers: 3.9.1.3 (phosphohistidine phosphatase)
Source identifiers: MetaCyc RXN-17131
MetaNetX MNXR120678
